Subunit: ZC3H12A
Organism: Homo sapiens

Complexes listed under this subunit:
1. ZC3H12A x2 [PDB; PDB:3v33, PDB:3v34, PDB:3v32]
2. MCPIP1-MCPIP4 complex: ZC3H12D, ZC3H12A [CORUM; PMID 26134560]